CA5B (Homo sapiens): relations recorded in Recon X
The pairs below are inferred automatically from reactions and complexes. Any citations are for those, not for the pair itself.

CA5B catalyses a step that follows the step catalysed by AQP8 [PMID 10677517, 15749715]; CAT [PMID 1657986, 3755525, 10677517]; MCCC1 [PMID 7059658, 8356065, 9336012, 10409679, 10677517, 11181649 and 4 more]; MCCC2 [PMID 7059658, 8356065, 9336012, 10409679, 10677517, 11181649 and 4 more].
CA5B catalyses a step that precedes the step catalysed by ACACB [PMID 10677481, 10677517]; AQP8 [PMID 10677517, 15749715]; CPS1 [PMID 10347186, 10677517, 12853138]; MCCC1 [PMID 7059658, 10677517, 11181649, 11406611]; MCCC2 [PMID 7059658, 10677517, 11181649, 11406611]; PC [PMID 6548474, 10677517]; PCCA [PMID 3460076, 6765947, 8188292, 8356065, 9336012, 10409679 and 6 more]; PCCB [PMID 3460076, 6765947, 8188292, 8356065, 9336012, 10409679 and 6 more].
CA5B controls consumption of carbon dioxide [PMID 10677517]; hydrogencarbonate [PMID 8356065, 9336012, 10409679, 10677517, 14611844, 16302824 and 1 more]; water [PMID 10677517].
CA5B controls production of carbon dioxide [PMID 8356065, 9336012, 10409679, 10677517, 14611844, 16302824 and 1 more]; hydrogencarbonate [PMID 10677517]; water [PMID 8356065, 9336012, 10409679, 10677517, 14611844, 16302824 and 1 more].
CA5B controls transport of the chemical decanoate [PMID 16858612].